# aidB regulon

Organism: Escherichia coli str. K-12 substr. MG1655
Source: Abasy Atlas

Repressed targets (1):
- aidB (b4187), AidB: strong evidence

Regulator gene: b4187, isovaleryl-CoA dehydrogenase and DNA-binding transcriptional repressor
